MNXR174288: 1-phosphatidylinositol phosphodiesterase

Reaction: L-1-phosphatidyl-inositols (MNXM1105988) = DIACYLGLYCEROL (MNXM1108365) + 1D-myo-inositol 1,2-cyclic phosphate (MNXM2910)
Mass and charge balanced.
Compounds:
- L-1-phosphatidyl-inositols (MNXM1105988; seedM:cpd27343), C11H16O13P*2, charge -1, SMILES [*]C(=O)OC[C@H](COP(=O)([O-])O[C@@H]1[C@H](O)[C@H](O)[C@@H](O)[C@H](O)[C@H]1O)OC([*])=O
- DIACYLGLYCEROL (MNXM1108365; seedM:cpd26855), C5H6O5*2, charge 0, SMILES [*]C(=O)OCC(CO)OC([*])=O
- 1D-myo-inositol 1,2-cyclic phosphate (MNXM2910; chebi:58484), C6H10O8P, charge -1, SMILES O=P1([O-])O[C@@H]2[C@H](O)[C@@H](O)[C@H](O)[C@@H](O)[C@@H]2O1
EC numbers: 4.6.1.13 (phosphatidylinositol diacylglycerol-lyase)

The same reaction in each source database:
- ModelSEED rxn17859 (1-phosphatidylinositol phosphodiesterase; 1-phosphatidyl-1D-myo-inositol 1,2-diacyl-sn-glycerol-lyase (1D-myo-inositol-1,2-cyclic-phosphate-forming); 1-phosphatidyl-1D-myo-inositol diacylglycerol-lyase (1,2-cyclic-phosphate-forming); 1-phosphatidyl-D-myo-inositol inositolphosphohydrolase (cyclic-phosphate-forming); 3.1.4.10-RXN.c; monophosphatidylinositol phosphodiesterase; phosphatidylinositol diacylglycerol-lyase; phosphatidylinositol phospholipase C): L-1-phosphatidyl-inositols = D-myo-Inositol 1,2-cyclic phosphate + DIACYLGLYCEROL
